MNXR183043: reaction in the MetaNetX namespace

Reaction: D-glucose + N-{alpha-Man-(1->3)-[alpha-Man-(1->2)-alpha-Man-(1->6)]-alpha-Man-(1->6)-[alpha-Man-(1->6)-[alpha-Man-(1->2)-alpha-Man-(1->2)]-alpha-Man-(1->3)]-beta-Man-(1->4)-beta-GlcnAc-(1->4)-beta-GlcNAc}-L-Asn residue = N(4)-(alpha-D-Glc-(1->3)-alpha-D-Man-(1->2)-alpha-D-Man-(1->2)-alpha-D-Man-(1->3)-[alpha-D-Man-(1->2)-alpha-D-Man-(1->3)-[alpha-D-Man-(1->2)-alpha-D-Man-(1->6)]-alpha-D-Man-(1->6)]-beta-D-Man-(1->4)-beta-D-GlcNAc-(1->4)-beta-D-GlcNAc)-L-Asn residue + H2O
Mass and charge balanced.

The same reaction in each source database:
- ModelSEED rxn39574: H2O + (Glc)1(GlcNAc)2(Man)9(Asn)1 = D-Glucose + (GlcNAc)2(Man)9(Asn)1
